Caption: Flowchart of the patient care pathway within the IMPLEMENT-UKU (Implementation of Integrative Nursing at the Ulm University Hospital) project and in substudy 1
Paper: Implementation of Integrative Nursing for Patients With Cancer Receiving Inpatient Care: Protocol for a Convergent Parallel Mixed Methods Evaluation. Javad Sarvestan, et al. JMIR Res Protoc. 2025;14(NA). PMC12587014, F1
Pathway figure: Implementation of Integrative Nursing for Patients With Cancer Receiving Inpatient Care: Protocol for a Convergent Parallel Mixed Methods Evaluation
